A KEGG ortholog group

[Pathways]
  Two-component system (map02020)

[Functional classification]
  KEGG Orthology (KO) > Brite Hierarchies > Protein families: signaling and cellular processes > Transporters
  Transporters > Other transporters > Electrochemical potential-driven transporters

This ortholog is TRAP-type transport system large permease protein.
KEGG ortholog K11690
Symbol: dctM, yiaN

[Genes in model organisms]
  Escherichia coli K-12 MG1655: yiaN
  Pseudomonas aeruginosa PAO1: PA0886, PA5169
  Synechocystis sp. PCC 6803: sll1103

[Cross-references]
  COG: COG1593 COG4664
  TC: 2.A.56.1 2.A.56.3

[References]
  Forward JA et al. TRAP transporters: a new family of periplasmic solute transport systems encoded by the dctPQM genes of Rhodobacter capsulatus and by homologs in diverse gram-negative bacteria. J Bacteriol 179:5482-93 (1997) PMID:9287004
  Plantinga TH et al. Functional characterization of the Escherichia coli K-12 yiaMNO transport protein genes. Mol Membr Biol 21:51-7 (2004) doi:10.1080/09687680310001607369
  Thomas GH et al. Novel ligands for the extracellular solute receptors of two bacterial TRAP transporters. Microbiology 152:187-98 (2006) doi:10.1099/mic.0.28334-0
